A biosynthetic gene cluster
Organism: Penicillium expansum (NCBI taxon 27334)
Biosynthetic class: NRPS, Type I; PKS, Iterative type I
Locus: AM779763.1. Evidence linking the locus to the compound: Gene expression correlated with compound production
Annotation: completeness complete, quality questionable.

Genes, in cluster order
- cheC (CAO91859.1; 709 aa, + strand): putative transcription factor
- cheB (CAO91860.1; 356 aa, - strand): putative enoyl reductase. predicted role: biosynthetic, additional; domain order PKS_ER
- cheA (CAO91861.1; 4013 aa, + strand): PKS-NRPS hybrid. role: scaffold biosynthesis (shown by other in vivo study); domain order PKS_KS(Iterative-KS) - PKS_AT - PKS_DH - cMT - PKS_KR - PKS_PP - Condensation_LCL - AMP-binding - PP-binding - TD
- cheD (CAO91862.1; 427 aa, - strand): putative monooxygenase. predicted role: biosynthetic, additional; domains p450
- cheE (CAO91863.1; 589 aa, + strand): putative monooxygenase. predicted role: biosynthetic, additional
- cheF (CAO91864.1; 770 aa, - strand): putative transcription factor
- cheG (CAO91865.1; 523 aa, - strand): putative monooxygenase. predicted role: biosynthetic, additional; domains p450

Assembly line
Module 1 on cheA (NRPS type1): condensation - adenylation selecting tryptophan [Structure-based inference; Knock-out studies]

References: PMID 17636916, PMID 3611317

This cluster makes chaetoglobosin A, chaetoglobosin C (MIBiG BGC0000968).

Compounds
- chaetoglobosin A: C34H40N2O5, 556.2937 Da; SMILES CC[C@H]1[C@H]2[C@@H](NC(=O)[C@@]23[C@@H](/C=C/C[C@@H](/C=C(\[C@H](C(=O)/C=C/C3=O)O)/C)C)[C@H]4[C@@]1(O4)C)[C@@H](C)C5=CNC6=CC=CC=C65; bioactivity: cytotoxic; database ids npatlas:NPA013078
- chaetoglobosin C: C32H36N2O5, 528.2624 Da; SMILES C[C@H]\1C/C=C/[C@H]2[C@H]3[C@](O3)([C@H]([C@@H]4[C@@]2(C(=O)CCC(=O)C(=O)/C(=C1)/C)C(=O)N[C@H]4CC5=CNC6=CC=CC=C65)C)C; database ids npatlas:NPA017501